Relations of Homo sapiens ZNF331 in Comparative Toxicogenomics Database, through Pathway Commons
This database curates links between chemicals and genes. Its gene-to-gene pairs are inferred by rule, often only because both genes are linked to the same chemical, so the cited papers may not show a direct effect.

ZNF331 has its state changed by AQP7 [PMID 11972053, 32406909]; AQP9 [PMID 11972053, 19341753, 32406909]; AS3MT [PMID 28537708, 32406909]; CTSL [PMID 23968587, 32406909]; GSTO1 [PMID 16930657, 32406909]; PNP [PMID 12928150, 19248796, 32406909]; SLCO1B1 [PMID 16479312, 32406909].
ZNF331 is affected by Arsenic [PMID 16835338]; N(alpha)-methyl-L-tryptophan [PMID 31054353]; Vitamin E [PMID 19244175]; Zinc deficiency [PMID 18593933]; aflatoxin B1 [PMID 27153756]; all-trans-retinoic acid [PMID 33167477]; aristolochic acid A [PMID 33212167]; arsenite(3-) [PMID 32406909]; atrazine [PMID 22378314]; benzene [PMID 15929907, 17119257, 19162166]; benzo[a]pyrene [PMID 27901495]; copper(II) oxide [PMID 22077320]; crocidolite asbestos [PMID 29523930]; cyclosporin A [PMID 25562108]; dicrotophos [PMID 28302478]; geraniol [PMID 27683099]; gold molecular entity [PMID 34973136]; lead(0) [PMID 19921347]; nickel atom [PMID 23195993]; perfluorooctanoic acid [PMID 36326898]; sunitinib [PMID 31533062]; torcetrapib [PMID 19164467, 23228038]; tris(2-butoxyethyl) phosphate [PMID 29024780]; urethane [PMID 28818685].
ZNF331 is in a complex with G3BP1.